Left side:
- 1-hexadecanoyl-2-(9Z)-octadecenoyl-3-octadecanoyl-sn-glycerol [1-palmitoyl-2-oleoyl-3-stearoyl-sn-glycerol]: CHEBI:77623; formula C55H104O6, charge 0; SMILES CCCCCCCC/C=C\CCCCCCCC(=O)O[C@H](COC(=O)CCCCCCCCCCCCCCC)COC(=O)CCCCCCCCCCCCCCCCC
- H2O [water]: CHEBI:15377; formula H2O, charge 0; SMILES O
Right side:
- 1-hexadecanoyl-2-(9Z-octadecenoyl)-sn-glycerol [1-palmitoyl-2-oleoyl-sn-glycerol]: CHEBI:75466; formula C37H70O5, charge 0; SMILES CCCCCCCC/C=C\CCCCCCCC(=O)O[C@@H](CO)COC(=O)CCCCCCCCCCCCCCC
- octadecanoate: CHEBI:25629; formula C18H35O2, charge -1; SMILES CCCCCCCCCCCCCCCCCC(=O)[O-]
- H(+) [hydron]: CHEBI:15378; formula H, charge 1; SMILES [H+]
Reaction SMILES (left to right): CCCCCCCC/C=C\CCCCCCCC(=O)O[C@H](COC(=O)CCCCCCCCCCCCCCC)COC(=O)CCCCCCCCCCCCCCCCC.[H]O[H]>>CCCCCCCC/C=C\CCCCCCCC(=O)O[C@@H](CO)COC(=O)CCCCCCCCCCCCCCC.CCCCCCCCCCCCCCCCCC(=O)[O-].[H+]
Status: approved, chemically balanced.

Enzymes curated in Swiss-Prot (6 proteins, 6 organisms):
- Rattus norvegicus (Rat): Plb1, Phospholipase B1, membrane-associated (O54728; physiological direction left-to-right; experimental; PMID:9442064)
- Cavia porcellus (Guinea pig): PLB1, Phospholipase B1, membrane-associated (O70320; physiological direction left-to-right; by similarity)
- Homo sapiens (Human): PLB1, Phospholipase B1, membrane-associated (Q6P1J6; physiological direction left-to-right; by similarity)
- Monodelphis domestica (Gray short-tailed opossum): PLB1, Phospholipase B1, membrane-associated (Q06HQ7; physiological direction left-to-right; by similarity)
- Mus musculus (Mouse): Plb1, Phospholipase B1, membrane-associated (Q3TTY0; physiological direction left-to-right; by similarity)
- Oryctolagus cuniculus (Rabbit): PLB1, Phospholipase B1, membrane-associated (Q05017; physiological direction left-to-right; by similarity)

Literature: PMID:9442064

These participants make up RHEA:41111: 1-hexadecanoyl-2-(9Z)-octadecenoyl-3-octadecanoyl-sn-glycerol + H2O = 1-hexadecanoyl-2-(9Z-octadecenoyl)-sn-glycerol + octadecanoate + H(+)
